MNXR183201: reaction in the MetaNetX namespace

Reaction: thiamine diphosphate + [Dihydrolipoyllysine-residue (2-methylpropanoyl)transferase] S-(2-methylbutanoyl)dihydrolipoyllysine = 2-Methyl-1-hydroxybutyl-ThPP + Enzyme N6-(lipoyl)lysine
Not balanced or not checked.
Compounds:
- thiamine diphosphate (MNXM256; chebi:58937), C12H16N4O7P2S, charge -2, SMILES CC1=NC(N)=C(C[N+]2=CSC(CCOP(=O)([O-])OP(=O)([O-])[O-])=C2C)C=N1
- [Dihydrolipoyllysine-residue (2-methylpropanoyl)transferase] S-(2-methylbutanoyl)dihydrolipoyllysine (MNXM738205; chebi:80224), C13H24NO2S2*, charge 0, SMILES [*]NC(=O)CCCCC(S)CCSC(=O)[C@@H](C)CC
- 2-Methyl-1-hydroxybutyl-ThPP (MNXM739352; chebi:80223), C17H29N4O8P2S, charge 1, SMILES CC[C@H](C)C(O)C1=[N+](CC2=C(N)N=C(C)N=C2)C(C)=C(CCOP(=O)(O)OP(=O)(O)O)S1
- Enzyme N6-(lipoyl)lysine (MNXM741255; seedM:cpd19171), C8H14NOS2*, charge 0, SMILES [*]NC(=O)CCCCC1CCSS1

The same reaction in each source database:
- ModelSEED rxn39828: 2-Methyl-1-hydroxybutyl-TPP + Enzyme N6-(lipoyl)lysine = TPP + S-(2-Methylbutanoyl)-dihydrolipoamide-E
